KRT82 (keratin 82)
Signalling relations curated in SPIKE. Organism: Homo sapiens.

- Interacts with: ELF3 (Y2H) [PMID 17145710, 17353931]; DLG3 (Y2H) [PMID 17145710, 17353931]; DNPEP (Y2H) [PMID 17145710, 17353931]; TWF2 (Y2H) [PMID 17145710, 17353931]; YWHAG (Y2H) [PMID 17145710]; ATG12 (Y2H) [PMID 17145710, 17353931]; PLEKHB2 (Y2H) [PMID 17145710, 17353931]; LYAR (IP) [PMID 17353931]